ncor1 (ZFIN:ZDB-GENE-040426-993)
GO-CAM causal activity model. Organism: Danio rerio.

Annotated activities:
- ncor1 acts causally upstream of or within anterior/posterior pattern specification [PMID 19735730]
- ncor1 acts causally upstream of or within neutrophil differentiation [PMID 25156564]
- ncor1 acts causally upstream of or within hindbrain development [PMID 19735730]